VGLL2 (Homo sapiens): relations recorded in Comparative Toxicogenomics Database

VGLL2 is affected by Delta(9)-tetrahydrocannabinol [PMID 29691375]; N(alpha)-methyl-L-tryptophan [PMID 31054353]; S-(1,2-dichlorovinyl)-L-cysteine [PMID 35811015]; aflatoxin B1 [PMID 27153756]; arsenite(3-) [PMID 23974009]; benzo[a]pyrene [PMID 20106945, 27901495]; bis(2-ethylhexyl) phthalate [PMID 31163220]; bisphenol A [PMID 31601247]; fonofos [PMID 22847954]; fulvestrant [PMID 31601247]; iron dichloride [PMID 35984750]; lipopolysaccharide [PMID 35811015]; nickel atom [PMID 24768652, 25583101]; parathion [PMID 22847954]; pentanal [PMID 26079696]; terbufos [PMID 22847954]; triclosan [PMID 30510588]; valproic acid [PMID 29154799].